M_Butyrate_Coa (cpd16257) in ModelSEED biochemistry

formula C25H39N7O17P3S, charge -3, mass 834.0

Synonyms: Butyrate-Coa

Formed in:
- Acetyl-CoA + H+ + Butyrate <=> Acetate + M_Butyrate_Coa (rxn11378)
Consumed in:
- NADH + M_Butyrate_Coa <=> NAD + 3 H+ + M_Crotonyl_Coa (rxn11379)